Type: peptide

Targets:
- SST1 receptor [SSTR1] (agonist, full agonist; pIC50 8.9-9.1; human; PMID 15658864)
- SST3 receptor [SSTR3] (agonist, full agonist; pIC50 8.4-8.5; human; PMID 15658864)
- SST4 receptor [SSTR4] (agonist, full agonist; pIC50 8.7-8.9; human; PMID 15658864)
- SST5 receptor [SSTR5] (agonist, full agonist; pIC50 8.2-8.4; human; PMID 15658864)

Ligand: Des-AA5-[D-Trp8]SRIF